# KCS1, inositol polyphosphate kinase KCS1 (Saccharomyces cerevisiae S288c)

Lipid-related gene in the LIPID MAPS Proteome Database (LMP006872). Gene ID 851580. UniProt Q12494.

Synonyms: -
EC Number: 2.7.4.21
Biophysicochemical Properties: Kinetic parameters: KM=3.3 uM for InsP6 {ECO:0000269 PubMed:10827188}; KM=1.2 uM for InsP5 {ECO:0000269 PubMed:10827188}; Vmax=2 umol/min/mg enzyme {ECO:0000269 PubMed:10827188};
Biophysicochemical Properties: Kinetic parameters: KM=3.3 uM for InsP6 ; KM=1.2 uM for InsP5 ; Vmax=2 umol/min/mg enzyme ;
Catalytic Activity: ATP + 1D-myo-inositol 1-diphosphate 2,3,4,5,6- pentakisphosphate = ADP + 1D-myo-inositol 1,5-bis(diphosphate) 2,3,4,6-tetrakisphosphate.
Catalytic Activity: ATP + 1D-myo-inositol hexakisphosphate = ADP + 1D-myo-inositol 5-diphosphate 1,2,3,4,6-pentakisphosphate.
Function: Converts inositol hexakisphosphate (InsP6) to diphosphoinositol pentakisphosphate (InsP7/PP-InsP5). Involved in phosphate regulation and polyphosphate accumulation. Required for resistance to salt stress, cell wall integrity, vacuole morphogenesis, and telomere maintenance. {ECO:0000269 PubMed:10574768, ECO:0000269 PubMed:10827188, ECO:0000269 PubMed:11956213, ECO:0000269 PubMed:15561716, ECO:0000269 PubMed:15866881, ECO:0000269 PubMed:15944147, ECO:0000269 PubMed:8601473}.
Similarity: Belongs to the inositol phosphokinase (IPK) family
Similarity: Belongs to the inositol phosphokinase (IPK) family. {ECO:0000305}.
Subcellular Location: Cytoplasm .
Subcellular Location: Cytoplasm {ECO:0000269 PubMed:14562095}.
BioCyc pathways: inositol phosphate biosynthesis; inositol pyrophosphates biosynthesis
Reactome pathways: Inositol phosphate metabolism; Metabolism; Synthesis of IPs in the nucleus; Synthesis of pyrophosphates in the cytosol
GO function: ATP binding (IEA); inositol-1,3,4,5,6-pentakisphosphate kinase activity (IDA); inositol-1,4,5-trisphosphate 3-kinase activity (IEA); inositol heptakisphosphate 5-kinase activity (ISS); inositol heptakisphosphate kinase activity (IDA); inositol hexakisphosphate 1-kinase activity (IEA); inositol hexakisphosphate 3-kinase activity (IEA); inositol hexakisphosphate 5-kinase activity (IEA); inositol hexakisphosphate kinase activity (IDA)
GO process: inositol phosphate biosynthetic process (IDA); regulation of inositol phosphate biosynthetic process (IMP)
GO component: cytoplasm (IEA)
Domains: Inositol polyphosphate kinase